Bordbar2011_MultiTissueType_MetabolicNetwork (BioModels MODEL1111070003): Reactions with no subsystem (part 1 of 8)
Organism: Homo sapiens
1446 reactions.

1. Aminoacetone:oxygen oxidoreductase(deaminating)(flavin-containing)
   Aminoacetone + H2O + O2 => Hydrogen peroxide + Methylglyoxal + Ammonium  (adipocyte_cytosol)

2. Aldose reductase
   H2O + Methylglyoxal + NADP+ => 2 H+ + NADPH + Pyruvate  (adipocyte_cytosol)

3. L-alanine transaminase
   2-Oxoglutarate + L-Alanine <=> L-Glutamate + Pyruvate  (adipocyte_cytosol)

4. Biomass Demand, Human Adipocyte (biosynthetic GAM)
   0.02142 L-Alanine + 0.01019 L-Arginine + 0.01146 L-Asparagine + 0.01146 L-Aspartate + 1.06415 ATP + 0.2784 Cholesterol + 9e-06 "cardiolipin, adipocyte" + 2.3e-05 CTP + 0.004265 L-Cysteine + 0.000244 dATP + 0.000163 dCTP + 0.000163 dGTP + 0.000244 dTTP + 3.2e-05 "Average fatty acid, human adipocyte" + 0.01407 L-Glutamine + 0.01407 L-Glutamate + 0.03261 Glycine + 0.000537 glycogen + 2.6e-05 GTP + 0.8183 H2O + 0.004687 L-Histidine + 0.01047 L-Isoleucine + 0.02076 L-Leucine + 0.01359 L-Lysine + 0.003172 L-Methionine + 0.000119 "Phosphatidylcholine, human adipoctye" + 5.9e-05 "phosphatidylethanolamine, human adipoctye" + 0.009515 L-Phenylalanine + 2e-06 "phosphatidyl-1D-myo-inositol, human adipocyte" + 0.01628 L-Proline + 2e-06 "Phosphatidylserine, human adipocyte" + 0.01353 L-Serine + 1.2e-05 "Sphingomyeline, adipocyte" + 0.01167 L-Threonine + 0.000815 "triglyceride, human adipoctye" + 0.001349 L-Tryptophan + 0.006359 L-Tyrosine + 1.4e-05 UTP + 0.01492 L-Valine => 1.06413 ADP + 1.06413 H+ + 1.06413 Phosphate + 0.000891 Diphosphate  (adipocyte_cytosol)

5. aspartate transaminase
   2-Oxoglutarate + L-Aspartate <=> L-Glutamate + Oxaloacetate  (adipocyte_cytosol)

6. aspartate transaminase
   2-Oxoglutarate + L-Cysteine <=> L-Glutamate + Mercaptopyruvate  (adipocyte_cytosol)

7. glutamine synthetase
   ATP + L-Glutamate + Ammonium => ADP + L-Glutamine + H+ + Phosphate  (adipocyte_cytosol)

8. asparagine synthase (glutamine-hydrolysing)
   L-Aspartate + ATP + L-Glutamine + H2O => AMP + L-Asparagine + L-Glutamate + H+ + Diphosphate  (adipocyte_cytosol)

9. 3-phosphoserine aminotransferase
   3-Phosphohydroxypyruvate + L-Glutamate <=> 2-Oxoglutarate + O-Phospho-L-serine  (adipocyte_cytosol)

10. aspartate transaminase
   3-Sulfino-L-alanine + 2-Oxoglutarate => L-Glutamate + 3-Sulfinylpyruvate  (adipocyte_cytosol)

11. tyrosine transaminase
   2-Oxoglutarate + L-Tyrosine <=> 3-(4-Hydroxyphenyl)pyruvate + L-Glutamate  (adipocyte_cytosol)

12. 4-hydroxyphenylpyruvate dioxygenase
   3-(4-Hydroxyphenyl)pyruvate + O2 => CO2 + Homogentisate  (adipocyte_cytosol)

13. homogentisate 1,2-dioxygenase
   Homogentisate + O2 => 4-Maleylacetoacetate + H+  (adipocyte_cytosol)

14. maleylacetoacetate isomerase
   4-Maleylacetoacetate => 4-Fumarylacetoacetate  (adipocyte_cytosol)

15. fumarylacetoacetase
   4-Fumarylacetoacetate + H2O => Acetoacetate + Fumarate + H+  (adipocyte_cytosol)

16. adenylsuccinate lyase
   "N6-(1,2-Dicarboxyethyl)-AMP" <=> AMP + Fumarate  (adipocyte_cytosol)

17. adenylosuccinate lyase
   (S)-2-[5-Amino-1-(5-phospho-D-ribosyl)imidazole-4-carboxamido]succinate <=> 5-Amino-1-(5-Phospho-D-ribosyl)imidazole-4-carboxamide + Fumarate  (adipocyte_cytosol)

18. phosphoribosylaminoimidazolecarboxamide formyltransferase
   10-Formyltetrahydrofolate + 5-Amino-1-(5-Phospho-D-ribosyl)imidazole-4-carboxamide <=> 5-Formamido-1-(5-phospho-D-ribosyl)imidazole-4-carboxamide + "5,6,7,8-Tetrahydrofolate"  (adipocyte_cytosol)

19. IMP cyclohydrolase
   H2O + IMP <=> 5-Formamido-1-(5-phospho-D-ribosyl)imidazole-4-carboxamide  (adipocyte_cytosol)

20. dihydrofolate reductase
   "7,8-Dihydrofolate" + H+ + NADPH <=> NADP+ + "5,6,7,8-Tetrahydrofolate"  (adipocyte_cytosol)

21. formate-tetrahydrofolate ligase
   ATP + Formate + "5,6,7,8-Tetrahydrofolate" <=> 10-Formyltetrahydrofolate + ADP + Phosphate  (adipocyte_cytosol)

22. formyltetrahydrofolate dehydrogenase
   10-Formyltetrahydrofolate + H2O + NADP+ => CO2 + H+ + NADPH + "5,6,7,8-Tetrahydrofolate"  (adipocyte_cytosol)

23. Formaldehyde activation (spontaneous)
   Formaldehyde + "5,6,7,8-Tetrahydrofolate" => H2O + "5,10-Methylenetetrahydrofolate"  (adipocyte_cytosol)

24. glycine hydroxymethyltransferase
   L-Serine + "5,6,7,8-Tetrahydrofolate" <=> Glycine + H2O + "5,10-Methylenetetrahydrofolate"  (adipocyte_cytosol)

25. glycine N-methyltransferase
   S-Adenosyl-L-methionine + Glycine => S-Adenosyl-L-homocysteine + H+ + Sarcosine  (adipocyte_cytosol)

26. adenosylhomocysteinase
   S-Adenosyl-L-homocysteine + H2O <=> Adenosine + L-Homocysteine  (adipocyte_cytosol)

27. adenosine kinase
   Adenosine + ATP => ADP + AMP + H+  (adipocyte_cytosol)

28. cystathionine b-synthase
   L-Homocysteine + L-Serine => L-Cystathionine + H2O  (adipocyte_cytosol)

29. cystathionine g-lyase
   L-Cystathionine + H2O => 2-Oxobutanoate + L-Cysteine + Ammonium  (adipocyte_cytosol)

30. cysteine dioxygenase
   L-Cysteine + O2 => 3-Sulfino-L-alanine  (adipocyte_cytosol)

31. phosphopantothenate-cysteine ligase
   D-4'-Phosphopantothenate + CTP + L-Cysteine => N-((R)-4-Phosphopantothenoyl)-L-cysteine + CDP + H+ + Phosphate  (adipocyte_cytosol)

32. phosphopantothenoylcysteine decarboxylase
   N-((R)-4-Phosphopantothenoyl)-L-cysteine + H+ => CO2 + Pantetheine 4'-phosphate  (adipocyte_cytosol)

33. pantetheine-phosphate adenylyltransferase
   ATP + H+ + Pantetheine 4'-phosphate <=> Dephospho-CoA + Diphosphate  (adipocyte_cytosol)

34. dephospho-CoA kinase
   ATP + Dephospho-CoA => ADP + CoA + H+  (adipocyte_cytosol)

35. cytidylate kinase (CMP)
   ATP + CMP <=> ADP + CDP  (adipocyte_cytosol)

36. cytidylate kinase (CMP)(GTP)
   CMP + GTP <=> CDP + GDP  (adipocyte_cytosol)

37. nucleoside-diphosphate kinase (ATP:CDP)
   ATP + CDP <=> ADP + CTP  (adipocyte_cytosol)

38. choline phosphate cytididyltransferase
   Choline phosphate + CTP + H+ => CDPcholine + Diphosphate  (adipocyte_cytosol)

39. Ceramide cholinephosphotransferase, adipocyte
   CDPcholine + 0.001 "ceramide, adipocyte" => CMP + 0.001 "Sphingomyeline, adipocyte"  (adipocyte_cytosol)

40. diacylglycerol cholinephosphotransferase, human adipocyte
   0.001 "1,2-Diacylglycerol, human adipocyte" + CDPcholine => CMP + H+ + 0.001 "Phosphatidylcholine, human adipoctye"  (adipocyte_cytosol)

41. Phosphatidylserine synthase 1, human adipocyte
   Choline + 0.001 "Phosphatidylserine, human adipocyte" <=> 0.001 "Phosphatidylcholine, human adipoctye" + L-Serine  (adipocyte_cytosol)

42. L-serine deaminase
   L-Serine => Ammonium + Pyruvate  (adipocyte_cytosol)

43. L-lactate dehydrogenase
   L-Lactate + NAD+ <=> H+ + NADH + Pyruvate  (adipocyte_cytosol)

44. malic enzyme (NADP)
   L-Malate + NADP+ <=> CO2 + NADPH + Pyruvate  (adipocyte_cytosol)

45. serine C-palmitoyltransferase
   H+ + Palmitoyl-CoA (n-C16:0CoA) + L-Serine => 3-Dehydrosphinganine + CO2 + CoA  (adipocyte_cytosol)

46. 3-Dehydrosphinganine reductase
   3-Dehydrosphinganine + H+ + NADPH => NADP+ + Sphinganine  (adipocyte_cytosol)

47. Ceramide synthase, adipocyte
   0.001 "average fatty-acyl CoA, human adipocyte" + Sphinganine => CoA + 0.001 "dihydroceramide, adipoctye" + H+  (adipocyte_cytosol)

48. Dihydroceramide desaturase, adipocyte
   0.001 "dihydroceramide, adipoctye" + H+ + NADPH + O2 => 0.001 "ceramide, adipocyte" + 2 H2O + NADP+  (adipocyte_cytosol)

49. CDP-Diacylglycerol synthetase, human adipocyte
   CTP + H+ + 0.001 "Phosphatidate, adipocyte" <=> 0.001 "CDPdiacylglycerol, human adipocyte" + Diphosphate  (adipocyte_cytosol)

50. phosphatidylinositol synthase, human adipocyte
   0.001 "CDPdiacylglycerol, human adipocyte" + myo-Inositol => CMP + H+ + 0.001 "phosphatidyl-1D-myo-inositol, human adipocyte"  (adipocyte_cytosol)

51. ribonucleoside-diphosphate reductase (CDP)
   CDP + Reduced thioredoxin => dCDP + H2O + Oxidized thioredoxin  (adipocyte_cytosol)

52. nucleoside-diphosphatase (dCDP)
   dCDP + H2O => dCMP + H+ + Phosphate  (adipocyte_cytosol)

53. dCMP deaminase
   dCMP + H+ + H2O => dUMP + Ammonium  (adipocyte_cytosol)

54. thymidylate synthase
   dUMP + "5,10-Methylenetetrahydrofolate" <=> "7,8-Dihydrofolate" + dTMP  (adipocyte_cytosol)

55. dTMP kinase
   ATP + dTMP <=> ADP + dTDP  (adipocyte_cytosol)

56. nucleoside-diphosphate kinase (ATP:dTDP)
   ATP + dTDP <=> ADP + dTTP  (adipocyte_cytosol)

57. 5'-nucleotidase (dTMP)
   dTMP + H2O => Phosphate + Thymidine  (adipocyte_cytosol)

58. thymidine kinase (ATP:thymidine)
   ATP + Thymidine => ADP + dTMP + H+  (adipocyte_cytosol)

59. uridylate kinase (dUMP)
   ATP + dUMP <=> ADP + dUDP  (adipocyte_cytosol)

60. nucleoside-diphosphatase (dUDP)
   dUDP + H2O => dUMP + H+ + Phosphate  (adipocyte_cytosol)

61. nucleoside-diphosphate kinase (ATP:dCDP)
   ATP + dCDP <=> ADP + dCTP  (adipocyte_cytosol)

62. thioredoxin reductase (NADPH)
   H+ + NADPH + Oxidized thioredoxin <=> NADP+ + Reduced thioredoxin  (adipocyte_cytosol)

63. ribonucleoside-diphosphate reductase (ADP)
   ADP + Reduced thioredoxin => dADP + H2O + Oxidized thioredoxin  (adipocyte_cytosol)

64. nucleoside-diphosphate kinase (ATP:dADP)
   ATP + dADP <=> ADP + dATP  (adipocyte_cytosol)

65. ribonucleoside-diphosphate reductase (GDP)
   GDP + Reduced thioredoxin => dGDP + H2O + Oxidized thioredoxin  (adipocyte_cytosol)

66. nucleoside-diphosphate kinase (ATP:dGDP)
   ATP + dGDP <=> ADP + dGTP  (adipocyte_cytosol)

67. ribonucleoside-diphosphate reductase (UDP)
   Reduced thioredoxin + UDP => dUDP + H2O + Oxidized thioredoxin  (adipocyte_cytosol)

68. methionine synthase
   5-Methyltetrahydrofolate + L-Homocysteine => H+ + L-Methionine + "5,6,7,8-Tetrahydrofolate"  (adipocyte_cytosol)

69. methionine adenosyltransferase
   ATP + H2O + L-Methionine => S-Adenosyl-L-methionine + Phosphate + Diphosphate  (adipocyte_cytosol)

70. phosphoribosylglycinamide synthetase
   ATP + Glycine + 5-Phospho-beta-D-ribosylamine => ADP + N1-(5-Phospho-D-ribosyl)glycinamide + H+ + Phosphate  (adipocyte_cytosol)

71. phosphoribosylglycinamide formyltransferase, irreversible
   10-Formyltetrahydrofolate + N1-(5-Phospho-D-ribosyl)glycinamide => N2-Formyl-N1-(5-phospho-D-ribosyl)glycinamide + H+ + "5,6,7,8-Tetrahydrofolate"  (adipocyte_cytosol)

72. phosphoribosylformylglycinamidine synthase
   ATP + N2-Formyl-N1-(5-phospho-D-ribosyl)glycinamide + L-Glutamine + H2O => ADP + 2-(Formamido)-N1-(5-phospho-D-ribosyl)acetamidine + L-Glutamate + 2 H+ + Phosphate  (adipocyte_cytosol)

73. phosphoribosylaminoimidazole synthetase
   ATP + 2-(Formamido)-N1-(5-phospho-D-ribosyl)acetamidine => ADP + 5-amino-1-(5-phospho-D-ribosyl)imidazole + H+ + Phosphate  (adipocyte_cytosol)

74. phosphoribosylaminoimidazole carboxylase
   5-amino-1-(5-phospho-D-ribosyl)imidazole + CO2 <=> 5-amino-1-(5-phospho-D-ribosyl)imidazole-4-carboxylate + H+  (adipocyte_cytosol)

75. phosphoribosylaminoimidazolesuccinocarboxamide synthase
   5-amino-1-(5-phospho-D-ribosyl)imidazole-4-carboxylate + L-Aspartate + ATP <=> (S)-2-[5-Amino-1-(5-phospho-D-ribosyl)imidazole-4-carboxamido]succinate + ADP + H+ + Phosphate  (adipocyte_cytosol)

76. methylenetetrahydrofolate reductase (NADPH2)
   5-Methyltetrahydrofolate + NADP+ <=> 2 H+ + "5,10-Methylenetetrahydrofolate" + NADPH  (adipocyte_cytosol)

77. methylenetetrahydrofolate dehydrogenase (NADP)
   "5,10-Methylenetetrahydrofolate" + NADP+ <=> "5,10-Methenyltetrahydrofolate" + NADPH  (adipocyte_cytosol)

78. formimidoyltetrahydrofolate cyclodeaminase
   5-Formiminotetrahydrofolate + 2 H+ <=> "5,10-Methenyltetrahydrofolate" + Ammonium  (adipocyte_cytosol)

79. methenyltetrahydrofolate cyclohydrolase
   H2O + "5,10-Methenyltetrahydrofolate" <=> 10-Formyltetrahydrofolate + H+  (adipocyte_cytosol)

80. argininosuccinate lyase
   N(omega)-(L-Arginino)succinate <=> L-Arginine + Fumarate  (adipocyte_cytosol)

81. fumarase
   Fumarate + H2O <=> L-Malate  (adipocyte_cytosol)

82. malate dehydrogenase
   L-Malate + NAD+ <=> H+ + NADH + Oxaloacetate  (adipocyte_cytosol)

83. phosphoenolpyruvate carboxykinase (GTP)
   GTP + Oxaloacetate => CO2 + GDP + Phosphoenolpyruvate  (adipocyte_cytosol)

84. enolase
   D-Glycerate 2-phosphate <=> H2O + Phosphoenolpyruvate  (adipocyte_cytosol)

85. pyruvate kinase
   ADP + H+ + Phosphoenolpyruvate => ATP + Pyruvate  (adipocyte_cytosol)

86. non-enzymatic reaction
   H2O + 3-Sulfinylpyruvate => 2 H+ + Pyruvate + Sulfite  (adipocyte_cytosol)

87. 3-mercaptopyruvate sulfurtransferase
   Mercaptopyruvate + Sulfite => Pyruvate + Thiosulfate  (adipocyte_cytosol)

88. isocitrate dehydrogenase (NADP)
   Isocitrate + NADP+ <=> 2-Oxoglutarate + CO2 + NADPH  (adipocyte_cytosol)

89. phosphoserine phosphatase (L-serine)
   H2O + O-Phospho-L-serine => Phosphate + L-Serine  (adipocyte_cytosol)

90. carbamoyl-phosphate synthase (glutamine-hydrolysing)
   2 ATP + L-Glutamine + H2O + Bicarbonate => 2 ADP + Carbamoyl phosphate + L-Glutamate + 2 H+ + Phosphate  (adipocyte_cytosol)

91. aspartate carbamoyltransferase (reversible)
   L-Aspartate + Carbamoyl phosphate <=> N-Carbamoyl-L-aspartate + H+ + Phosphate  (adipocyte_cytosol)

92. dihydroorotase
   (S)-Dihydroorotate + H2O <=> N-Carbamoyl-L-aspartate + H+  (adipocyte_cytosol)

93. CTP synthase (glutamine)
   ATP + L-Glutamine + H2O + UTP => ADP + CTP + L-Glutamate + 2 H+ + Phosphate  (adipocyte_cytosol)

94. glutamine phosphoribosyldiphosphate amidotransferase
   L-Glutamine + H2O + 5-Phospho-alpha-D-ribose 1-diphosphate => L-Glutamate + Diphosphate + 5-Phospho-beta-D-ribosylamine  (adipocyte_cytosol)

95. GMP synthase (glutamine-hydrolysing)
   ATP + L-Glutamine + H2O + Xanthosine 5'-phosphate => AMP + L-Glutamate + GMP + 2 H+ + Diphosphate  (adipocyte_cytosol)

96. guanylate kinase (GMP:ATP)
   ATP + GMP <=> ADP + GDP  (adipocyte_cytosol)

97. aconitase
   Citrate <=> Isocitrate  (adipocyte_cytosol)

98. adenylate kinase
   AMP + ATP <=> 2 ADP  (adipocyte_cytosol)

99. adenylate kinase, mitochondrial
   AMP + ATP <=> 2 ADP  (adipocyte_mitochondrion)

100. adenylate cyclase
   ATP => cAMP + Diphosphate  (adipocyte_cytosol)

101. 3',5'-cyclic-nucleotide phosphodiesterase
   cAMP + H2O => AMP + H+  (adipocyte_cytosol)

102. adenylosuccinate synthetase
   L-Aspartate + GTP + IMP => "N6-(1,2-Dicarboxyethyl)-AMP" + GDP + 2 H+ + Phosphate  (adipocyte_cytosol)

103. alphaketobutyrate dehydrogenase (mitochondrial)
   2-Oxobutanoate + CoA + NAD+ => CO2 + NADH + Propanoyl-CoA (C3:0CoA)  (adipocyte_mitochondrion)

104. acetyl-CoA C-acetyltransferase, mitochondrial
   2-Methyl-3-acetoacetyl-CoA + CoA <=> Acetyl-CoA + Propanoyl-CoA (C3:0CoA)  (adipocyte_mitochondrion)

105. acetyl-CoA C-acetyltransferase, mitochondrial
   2 Acetyl-CoA <=> Acetoacetyl-CoA + CoA  (adipocyte_mitochondrion)

106. Hydroxymethylglutaryl CoA synthase (ir)
   Acetoacetyl-CoA + Acetyl-CoA + H2O => CoA + H+ + Hydroxymethylglutaryl-CoA  (adipocyte_mitochondrion)

107. hydroxymethylglutaryl-CoA lyase, mitochondrial
   Hydroxymethylglutaryl-CoA => Acetoacetate + Acetyl-CoA  (adipocyte_mitochondrion)

108. 3-oxoacid CoA-transferase
   Acetoacetate + Succinyl-CoA <=> Acetoacetyl-CoA + Succinate  (adipocyte_mitochondrion)

109. succinate dehydrogenase
   Succinate + Ubiquinone-10 <=> Fumarate + Ubiquinol-10  (adipocyte_mitochondrion)

110. fumarase, mitochondrial
   Fumarate + H2O <=> L-Malate  (adipocyte_mitochondrion)

111. malate dehydrogenase, mitochondrial
   L-Malate + NAD+ <=> H+ + NADH + Oxaloacetate  (adipocyte_mitochondrion)

112. aspartate transaminase, mitochondrial
   2-Oxoglutarate + L-Aspartate <=> L-Glutamate + Oxaloacetate  (adipocyte_mitochondrion)

113. glutamate 5-kinase, mitochondrial
   ATP + L-Glutamate => ADP + L-Glutamate 5-phosphate  (adipocyte_mitochondrion)

114. glutamate-5-semialdehyde dehydrogenase, mitochondrial
   L-Glutamate 5-phosphate + H+ + NADPH => L-Glutamate 5-semialdehyde + NADP+ + Phosphate  (adipocyte_mitochondrion)

115. L-glutamate 5-semialdehyde dehydratase (spontaneous) mitochondrial
   L-Glutamate 5-semialdehyde <=> 1-Pyrroline-5-carboxylate + H+ + H2O  (adipocyte_mitochondrion)

116. 1-pyrroline-5-carboxylate dehydrogenase, mitochondrial
   1-Pyrroline-5-carboxylate + 2 H2O + NAD+ => L-Glutamate + H+ + NADH  (adipocyte_mitochondrion)

117. glutamate dehydrogenase (NAD), mitochondrial
   L-Glutamate + H2O + NAD+ <=> 2-Oxoglutarate + H+ + NADH + Ammonium  (adipocyte_mitochondrion)

118. 2-oxoglutarate dehydrogenase, mitochondrial
   2-Oxoglutarate + CoA + NAD+ => CO2 + NADH + Succinyl-CoA  (adipocyte_mitochondrion)

119. methylmalonyl-CoA mutase
   (R)-Methylmalonyl-CoA <=> Succinyl-CoA  (adipocyte_mitochondrion)

120. Succinate--CoA ligase (ADP-forming)
   ATP + CoA + Succinate <=> ADP + Phosphate + Succinyl-CoA  (adipocyte_mitochondrion)

121. Succinate--CoA ligase (GDP-forming)
   CoA + GTP + Succinate <=> GDP + Phosphate + Succinyl-CoA  (adipocyte_mitochondrion)

122. glutamate dehydrogenase (NADP), mitochondrial
   L-Glutamate + H2O + NADP+ <=> 2-Oxoglutarate + H+ + NADPH + Ammonium  (adipocyte_mitochondrion)

123. isoleucine transaminase, mitochondrial
   2-Oxoglutarate + L-Isoleucine <=> (S)-3-Methyl-2-oxopentanoate + L-Glutamate  (adipocyte_mitochondrion)

124. 3-Methyl-2-oxobutanoate dehydrogenase, mitochondrial
   (S)-3-Methyl-2-oxopentanoate + CoA + NAD+ => 2-Methylbutanoyl-CoA + CO2 + NADH  (adipocyte_mitochondrion)

125. acyl-CoA dehydrogenase, mitochondrial
   2-Methylbutanoyl-CoA + FAD <=> trans-2-Methylbut-2-enoyl-CoA + FADH2  (adipocyte_mitochondrion)

126. enoyl-CoA hydratase, mitochondrial
   trans-2-Methylbut-2-enoyl-CoA + H2O <=> (S)-3-Hydroxy-2-methylbutyryl-CoA  (adipocyte_mitochondrion)

127. 3-hydroxyacyl-CoA dehydrogenase (2-Methylacetoacetyl-CoA), mitochondrial
   (S)-3-Hydroxy-2-methylbutyryl-CoA + NAD+ <=> 2-Methyl-3-acetoacetyl-CoA + H+ + NADH  (adipocyte_mitochondrion)

128. leucine transaminase, mitochondrial
   2-Oxoglutarate + L-Leucine <=> 4-Methyl-2-oxopentanoate + L-Glutamate  (adipocyte_mitochondrion)

129. 3-Methyl-2-oxobutanoate dehydrogenase, mitochondrial
   4-Methyl-2-oxopentanoate + CoA + NAD+ => CO2 + Isovaleryl-CoA + NADH  (adipocyte_mitochondrion)

130. acyl-CoA dehydrogenase, mitochondrial
   FAD + Isovaleryl-CoA <=> 3-Methylbut-2-enoyl-CoA + FADH2  (adipocyte_mitochondrion)

131. methylcrotonoyl-CoA carboxylase, mitochondrial
   3-Methylbut-2-enoyl-CoA + ATP + Bicarbonate => 3-Methylglutaconyl-CoA + ADP + H+ + Phosphate  (adipocyte_mitochondrion)

132. methylglutaconyl-CoA hydratase
   3-Methylglutaconyl-CoA + H2O <=> Hydroxymethylglutaryl-CoA  (adipocyte_mitochondrion)

133. ornithine transaminase, mitochondrial
   2-Oxoglutarate + L-Ornithine <=> L-Glutamate + L-Glutamate 5-semialdehyde  (adipocyte_mitochondrion)

134. valine transaminase, mitochondrial
   2-Oxoglutarate + L-Valine <=> 3-Methyl-2-oxobutanoate + L-Glutamate  (adipocyte_mitochondrion)

135. 3-Methyl-2-oxobutanoate dehydrogenase, mitochondrial
   3-Methyl-2-oxobutanoate + CoA + NAD+ => CO2 + Isobutyryl-CoA + NADH  (adipocyte_mitochondrion)

136. acyl-CoA dehydrogenase, mitochondrial
   FAD + Isobutyryl-CoA <=> 2-Methylprop-2-enoyl-CoA + FADH2  (adipocyte_mitochondrion)

137. enoyl-CoA hydratase, mitochondrial
   2-Methylprop-2-enoyl-CoA + H2O <=> (S)-3-Hydroxyisobutyryl-CoA  (adipocyte_mitochondrion)

138. 3-hydroxyisobutyryl-CoA hydrolase, mitochondrial
   H2O + (S)-3-Hydroxyisobutyryl-CoA => (S)-3-hydroxyisobutyrate + CoA + H+  (adipocyte_mitochondrion)

139. 3-hydroxyisobutyrate dehydrogenase, mitochondrial
   (S)-3-hydroxyisobutyrate + NAD+ <=> H+ + (S)-Methylmalonate semialdehyde + NADH  (adipocyte_mitochondrion)

140. aldehyde dehydrogenase (NAD), mitochondrial
   H2O + (S)-Methylmalonate semialdehyde + NAD+ => 2 H+ + Methylmalonate + NADH  (adipocyte_mitochondrion)

141. (S)-methylmalonyl-CoA hydrolase
   CoA + H+ + Methylmalonate => H2O + (S)-Methylmalonyl-CoA  (adipocyte_mitochondrion)

142. methylmalonyl-CoA epimerase, mitochondrial
   (S)-Methylmalonyl-CoA <=> (R)-Methylmalonyl-CoA  (adipocyte_mitochondrion)

143. Propionyl-CoA carboxylase, mitochondrial
   ATP + Bicarbonate + Propanoyl-CoA (C3:0CoA) <=> ADP + H+ + (S)-Methylmalonyl-CoA + Phosphate  (adipocyte_mitochondrion)

144. citrate synthase
   Acetyl-CoA + H2O + Oxaloacetate => Citrate + CoA + H+  (adipocyte_mitochondrion)

145. Aconitate hydratase
   Citrate <=> Isocitrate  (adipocyte_mitochondrion)

146. Isocitrate dehydrogenase (NAD+)
   Isocitrate + NAD+ => 2-Oxoglutarate + CO2 + NADH  (adipocyte_mitochondrion)

147. Isocitrate dehydrogenase (NADP+)
   Isocitrate + NADP+ => 2-Oxoglutarate + CO2 + NADPH  (adipocyte_mitochondrion)

148. Phosphoenolpyruvate carboxykinase (GTP), mitochondrial
   GTP + Oxaloacetate => CO2 + GDP + Phosphoenolpyruvate  (adipocyte_mitochondrion)

149. malic enzyme (NAD), mitochondrial
   L-Malate + NAD+ => CO2 + NADH + Pyruvate  (adipocyte_mitochondrion)

150. malic enzyme (NADP)
   L-Malate + NADP+ <=> CO2 + NADPH + Pyruvate  (adipocyte_mitochondrion)

151. pyruvate carboxylase, mitochondrial
   ATP + Bicarbonate + Pyruvate => ADP + H+ + Oxaloacetate + Phosphate  (adipocyte_mitochondrion)

152. pyruvate dehydrogenase, mitochondrial
   CoA + NAD+ + Pyruvate => Acetyl-CoA + CO2 + NADH  (adipocyte_mitochondrion)

153. acetyl-CoA hydrolase, mitochondrial
   Acetyl-CoA + H2O => Acetate + CoA + H+  (adipocyte_mitochondrion)

154. acetyl-CoA synthetase
   Acetate + ATP + CoA => Acetyl-CoA + AMP + Diphosphate  (adipocyte_mitochondrion)

155. carnitine O-aceyltransferase, mitochondrial
   O-Acetylcarnitine + CoA <=> Acetyl-CoA + L-Carnitine  (adipocyte_mitochondrion)

156. glycine C-acetyltransferase, mitochondrial
   Acetyl-CoA + Glycine <=> L-2-Amino-3-oxobutanoate + CoA  (adipocyte_mitochondrion)

157. L-2-amino-3-oxobutanoate decarboxylation, mitochondrial
   L-2-Amino-3-oxobutanoate + H+ => Aminoacetone + CO2  (adipocyte_mitochondrion)

158. carnitine dodecanoyltransferase (C12:0Crn), mitochondria
   CoA + dodecanoylcarnitine (C12:0Crn) <=> L-Carnitine + Dodecanoyl-CoA (n-C12:0CoA)  (adipocyte_mitochondrion)

159. carnitine docosenoyltransferase (C22:1Crn, n9), mitochondria
   L-Carnitine + "docosenoyl-CoA (C22:1CoA, n-9)" <=> CoA + "docosenoyl carnitine (C22:1Crn, n-9)"  (adipocyte_mitochondrion)

160. carnitine docosahexaenoyltransferase (C22:6Crn, n3), mitochondrial
   L-Carnitine + "docosahexaenoyl-CoA (C22:6CoA, n-3)" <=> CoA + "docosahexaenoyl carnitine (C22:6Crn, n-3)"  (adipocyte_mitochondrion)

161. carnitine docosapentaenoyltransferase (C22:5Crn, n3), mitochondrial
   L-Carnitine + "docosapentaenoyl-CoA (C22:5CoA, n-3)" <=> CoA + "docosapentaenoyl carnitine (C22:5Crn, n-3)"  (adipocyte_mitochondrion)

162. carnitine eicosenoyltransferase (C20:1Crn, n11), mitochondrial
   L-Carnitine + "eicosenoyl-CoA (C20:1CoA, n-11)" <=> CoA + "eicosenoyl carnitine (C20:1Crn, n-11)"  (adipocyte_mitochondrion)

163. carnitine eicosenoyltransferase (C20:1Crn, n9), mitochondrial
   L-Carnitine + "eicosenoyl-CoA (C20:1CoA, n-9)" <=> CoA + "eicosenoyl carnitine (C20:1Crn, n9)"  (adipocyte_mitochondrion)

164. carnitine eicosadienoyltransferase (C20:2Crn, n6), mitochondrial
   L-Carnitine + "eicosadienoyl-CoA (C20:2CoA, n-6)" <=> CoA + "eicosadienoyl carnitine (C20:2Crn, n-6)"  (adipocyte_mitochondrion)

165. carnitine eicosatetraenoyltransferase (C20:4Crn, n6), mitochondrial
   L-Carnitine + "eicosatetraenoyl-CoA (C20:4CoA, n-6)" <=> CoA + "eicosatetraenoyl carnitine (C20:4Crn, n-6)"  (adipocyte_mitochondrion)

166. carnitine eicosatrienoyltransferase (C20:3Crn, n6), mitochondrial
   L-Carnitine + "eicosatrienoyl-CoA (C20:3CoA, n-6)" <=> CoA + "eicosatrienoyl carnitine (C20:3Crn, n-6)"  (adipocyte_mitochondrion)

167. carnitine eicosanoyltransferase (C20:0Crn), mitochondria
   CoA + "eicosanoylcarnitine, C20:0crn" <=> L-Carnitine + Eicosanoyl-CoA (n-C20:0CoA)  (adipocyte_mitochondrion)

168. carnitine hexadecenoyltransferase (C16:1Crn, n7), mitochondrial
   L-Carnitine + "hexadecenoyl-CoA (C16:1CoA, n-7)" <=> CoA + "hexadecenoyl carnitine (C16:1Crn, n-7)"  (adipocyte_mitochondrion)

169. carnitine hexadecenoyltransferase (C16:1Crn, n9), mitochondrial
   L-Carnitine + "hexadecenoyl-CoA (C16:1CoA, n-9)" <=> CoA + "hexadecenoyl carnitine (C16:1Crn, n-9)"  (adipocyte_mitochondrion)

170. carnitine octadecenoyltransferase (C18:1Crn, n5), mitochondrial
   L-Carnitine + "octadecenoyl-CoA (C18:1CoA, n-5)" <=> CoA + "octadecenoyl carnitine (C18:1Crn, n5)"  (adipocyte_mitochondrion)

171. carnitine octadecenoyltransferase (C18:1Crn, n7), mitochondrial
   L-Carnitine + "octadecenoyl-CoA (C18:1CoA, n-7)" <=> CoA + "octadecenoyl carnitine (C18:1Crn, n7)"  (adipocyte_mitochondrion)

172. carnitine octadecenoyltransferase (C18:1Crn, n9), mitochondrial
   L-Carnitine + "octadecenoyl-CoA (C18:1CoA, n-9)" <=> CoA + "octadecenoyl carnitine (C18:1Crn, n9)"  (adipocyte_mitochondrion)

173. carnitine octadecadienoyltransferase (C18:2Crn, n6), mitochondrial
   L-Carnitine + "octadecadienoyl-CoA (C18:2CoA, n-6)" <=> CoA + "octadecadienoyl carnitine (C18:2Crn, n-6)"  (adipocyte_mitochondrion)

174. carnitine octadecatrienoyltransferase (C18:3Crn, n3), mitochondrial
   L-Carnitine + "octadecatrienoyl-CoA (C18:3CoA, n-3)" <=> CoA + "octadecatrienoyl carnitine (C18:3Crn, n3)"  (adipocyte_mitochondrion)

175. carnitine ocosatetraenoyltransferase (C22:4Crn, n6), mitochondrial
   L-Carnitine + "ocosatetraenoyl-CoA (C22:4CoA, n-6)" <=> CoA + "ocosatetraenoyl carnitine (C22:4Crn, n-6)"  (adipocyte_mitochondrion)

176. carnitine octadecanoyltransferase (C18:0Crn), mitochondria
   CoA + Stearoylcarnitine (C18:0Crn) <=> L-Carnitine + Stearyl-CoA (n-C18:0CoA)  (adipocyte_mitochondrion)

177. carnitine pentadecanoyltransferase (C15:0Crn), mitochondria
   CoA + pentadecanoylcarnitine (C15:0Crn) <=> L-Carnitine + pentadecanoyl-CoA (C15:0CoA)  (adipocyte_mitochondrion)

178. carnitine palmitoyltransferase (C16:0Crn), mitochondrial
   CoA + L-Palmitoylcarnitine (C16:0Crn) <=> L-Carnitine + Palmitoyl-CoA (n-C16:0CoA)  (adipocyte_mitochondrion)

179. carnitine tetradecenoyltransferase (C14:1Crn, n5), mitochondrial
   L-Carnitine + "tetradecenoyl-CoA (C14:1CoA, n-5)" <=> CoA + "tetradecenoyl carnitine (C14:1Crn, n-5)"  (adipocyte_mitochondrion)

180. carnitine tetradecanoyltransferase (C14:0Crn, mitochondria
   CoA + tetradecanoylcarnitine (C14:0Crn) <=> L-Carnitine + Tetradecanoyl-CoA (n-C14:0CoA)  (adipocyte_mitochondrion)

181. carnitine O-aceyltransferase, mitochondrial
   CoA + propionyl-carnitine <=> L-Carnitine + Propanoyl-CoA (C3:0CoA)  (adipocyte_mitochondrion)

182. propionyl-CoA synthetase, mitochondrial
   ATP + CoA + Propionate <=> AMP + Propanoyl-CoA (C3:0CoA) + Diphosphate  (adipocyte_mitochondrion)

183. Beta oxidation of long chain fatty acid
   CoA + FAD + H2O + NAD+ + Tetradecanoyl-CoA (n-C14:0CoA) => Acetyl-CoA + Dodecanoyl-CoA (n-C12:0CoA) + FADH2 + H+ + NADH  (adipocyte_mitochondrion)

184. Beta oxidation of fatty acid
   CoA + Dodecanoyl-CoA (n-C12:0CoA) + FAD + H2O + NAD+ => Acetyl-CoA + Decanoyl-CoA (C10:0CoA) + FADH2 + H+ + NADH  (adipocyte_mitochondrion)

185. Beta oxidation of fatty acid
   CoA + Decanoyl-CoA (C10:0CoA) + FAD + H2O + NAD+ => Acetyl-CoA + FADH2 + H+ + NADH + Octanoyl-CoA (C8:0CoA)  (adipocyte_mitochondrion)

186. Beta oxidation of fatty acid
   CoA + FAD + H2O + NAD+ + Octanoyl-CoA (C8:0CoA) => Acetyl-CoA + FADH2 + H+ + Hexanoyl-CoA (C6:0CoA) + NADH  (adipocyte_mitochondrion)

187. Beta oxidation of fatty acid
   CoA + FAD + H2O + Hexanoyl-CoA (C6:0CoA) + NAD+ => Acetyl-CoA + Butanoyl-CoA (C4:0CoA) + FADH2 + H+ + NADH  (adipocyte_mitochondrion)

188. Beta oxidation of fatty acid
   Butanoyl-CoA (C4:0CoA) + CoA + FAD + H2O + NAD+ => 2 Acetyl-CoA + FADH2 + H+ + NADH  (adipocyte_mitochondrion)

189. Beta oxidation of long chain fatty acid
   CoA + FAD + H2O + NAD+ + Palmitoyl-CoA (n-C16:0CoA) => Acetyl-CoA + FADH2 + H+ + NADH + Tetradecanoyl-CoA (n-C14:0CoA)  (adipocyte_mitochondrion)

190. Beta oxidation of odd chain fatty acid
   CoA + FAD + H2O + NAD+ + pentadecanoyl-CoA (C15:0CoA) => Acetyl-CoA + FADH2 + H+ + NADH + tridecanoyl-CoA (C13:0CoA)  (adipocyte_mitochondrion)

191. Beta oxidation of odd chain fatty acid
   CoA + FAD + H2O + NAD+ + tridecanoyl-CoA (C13:0CoA) => Acetyl-CoA + endecanoyl-CoA (C11:0CoA) + FADH2 + H+ + NADH  (adipocyte_mitochondrion)